Insulin signalling exerts rapid stimulation of glucose transport as well as fatty acid uptake, synthesis and esterification to triacylglycerol (TG)
Insulin signalling mechanisms for triacylglycerol storage. M. P. Czech, et al. Diabetologia. ;56(5):949-964. PMC3652374, F2

Insulin signalling exerts rapid stimulation of glucose transport as well as fatty acid uptake, synthesis and esterification to triacylglycerol (TG). (a) Stimulation of the PI3K/Akt pathway by insulin leads to inhibition of AS160 and GLUT4 translocation. Glucose is converted to glycerol 3-phosphaate and fatty acids. (b) Insulin-stimulated Akt may inhibit AMPK by phosphorylation. This in turn would lead to dephosphorylation and activation of ACC, increasing malonyl CoA production and de novo lipogenesis. (c) Reactive oxygen species (ROS) are reported to activate AMPK, which then phosphorylates and inhibits FAS. Insulin treatment decreases the inhibition of FAS induced by ROS. (d) Insulin increases fatty acid uptake by stimulating the translocation of FATP1 from intracellular vesicles to the plasma membrane mediated by PI3K or the MAPK pathway. (e) Insulin increases fatty acid uptake by stimulating LPL levels and activity through PI3K. (f) Insulin triacylglycerol synthesis or retention in adipocytes can be altered through regulation of lipid droplet protein S3-12 redistribution or FSP27 levels

Possible Homo sapiens genes, matched automatically to the figure's text: FAS, LPL, TG
